SynGO synapse annotation of Stx4a
Organism: Mus musculus
Type: Gene Ontology causal activity model
Rationale: Figure 3. Tissue-Specific Syntaxin 4 Deletion Causes a Decrease in Both AMPAR- and NMDAR-Mediated fEPSPs as assessed in dendritic fEPSP recordings from CA1 neurons of control and syntaxin 4 cKO mice. Figure 4. Amplitude, but Not Frequency, of Spontaneous EPSCs of CA1 Pyramidal Neurons Is Reduced upon Syntaxin 4 cKO. Figure 5. Loss of Syntaxin 4 Leads to Reduced Surface Expression of Glutamate Receptors in Cultured Hippocampal Neurons. Experimental description: M&M: We purchased C57/B6-derived ESCs (HEPD0610_3_G07) with KO cassettes in one allele of the syntaxin 4 gene (syntaxin 4 GLT) from the European Condi- tional Mouse Mutagenesis Program (EUCOMM) and generated syntaxin 4 GLT mice. Syntaxin 4 GLT mice were crossed with FLP mice to create syntaxin 4 +/flox mice. CaMK2a-Cre mice were used to generate tis- sue-specific syntaxin 4 cKO mice.
Gene products: Stx4a

Annotated activities:
1. activity of Stx4a [PMID 29874582]
   part of: regulation of postsynaptic membrane neurotransmitter receptor levels (occurs in Schaffer collateral - CA1 synapse) [PMID 29874582]